# SLC2A3
Organism: Homo sapiens
Protein name: Solute carrier family 2, facilitated glucose transporter member 3

Ligands in cell-cell communication lists:
1. D-Galactose: listed by MEBOCOST; metabolite transporter
2. D-Glucose: listed by MEBOCOST; metabolite transporter
3. D-Maltose: listed by MEBOCOST; metabolite transporter
4. D-Mannose: listed by MEBOCOST; metabolite transporter
5. Dehydroascorbic acid: listed by MEBOCOST; metabolite transporter